Asparagine biosynthesis

Source: MetaCrop pathway diagram (crop plants)

Processes:
1. ATP [cytosol] + L-glutamine [cytosol] + L-aspartate [cytosol] => PP [cytosol] + L-glutamate [cytosol] + AMP [cytosol] + L-asparagine [cytosol]
   catalysed by: asparagine synthase (glutamine-hydrolyzing) (EC 6.3.5.4) [cytosol]
2. L-asparagine [cytosol] => NH3 [cytosol] + L-aspartate [cytosol]
   catalysed by: asparaginase (EC 3.5.1.1) [cytosol]
3. 2-oxoglutarate [cytosol] + L-aspartate [cytosol] <=> L-glutamate [cytosol] + oxaloacetate [cytosol]
   catalysed by: aspartate transaminase (EC 2.6.1.1) [cytosol]
4. fumarate [mitochondrion] <=> malate [mitochondrion]
   catalysed by: fumarate hydratase (EC 4.2.1.2) [mitochondrion]
5. malate [mitochondrion] + oxaloacetate [cytosol] <=> oxaloacetate [mitochondrion] + malate [cytosol]
   stimulated by: OAA/malate transporter [membrane]
6. NAD+ [mitochondrion] + malate [mitochondrion] <=> NADH [mitochondrion] + oxaloacetate [mitochondrion]
   catalysed by: (S)-malate dehydrogenase (NAD(+), oxaloacetate-forming) (EC 1.1.1.37) [mitochondrion]
